# LRRC41
Organism: Homo sapiens
Identifier: Q15345
Protein name: Leucine-rich repeat-containing protein 41

Regulation collected from pathway and interaction resources:
- ATM (Serine-protein kinase ATM) acts on LRRC41 [SPIKE; PMID 17525332]
- ATR (Serine/threonine-protein kinase ATR) acts on LRRC41 [SPIKE; PMID 18077418]
- Binding partners, no direction known: CUL5 [HINT, InnateDB; PMID 15601820, 33961781]; ELOB [HPRD, InnateDB, SPIKE; PMID 11384984, 15601820, 16189514]; ELOC [HPRD, InnateDB, SPIKE; PMID 11384984, 15601820, 16189514]; MYO9B [HPRD, SPIKE; PMID 16169070]; RBPMS [HPRD, SPIKE; PMID 16189514, 16713569]; RNF7 [HINT, InnateDB; PMID 15601820, 33961781]

Intercellular roles and location: intracellular, transmembrane